Organism: Homo sapiens
Source: DisGeNet, disease

Members (8):
1. AICDA, CLPTM1L, IPCEF1, KMT2A, LYL1, MECOM, POT1, TERT

Category: Lymphoid leukemia